Relations of Homo sapiens AUH in Comparative Toxicogenomics Database, through Pathway Commons

AUH is affected by 17beta-estradiol [PMID 31614463]; aflatoxin B1 [PMID 22100608]; aristolochic acid A [PMID 33212167]; atrazine [PMID 22378314]; benzo[a]pyrene [PMID 32234424]; butanal [PMID 26079696]; cadmium atom [PMID 23369406]; copper(II) sulfate [PMID 19549813]; cyclosporin A [PMID 20106945, 25562108]; dicrotophos [PMID 28302478]; ethyl methanesulfonate [PMID 23649840]; formaldehyde [PMID 23649840]; menadione [PMID 20044591]; methotrexate [PMID 17400583]; methyl methanesulfonate [PMID 23649840]; ozone [PMID 35430440]; paracetamol [PMID 25704631, 29067470]; perfluorooctanoic acid [PMID 26879310]; phenobarbital [PMID 19159669]; quartz [PMID 27917503]; quercetin [PMID 21632981]; silicon dioxide [PMID 25895662, 27917503]; sunitinib [PMID 31533062]; thapsigargin [PMID 22378314]; tunicamycin [PMID 22378314].